A human signalling or metabolic network element (an asterisk marks a variant)

[Definition]
SNCA* // TH -> L-Dopa

[Steps]
1) SNCA* has lost its interaction with TH.
2) TH leads to L-Dopa (3, 4-Dihydroxy-L-phenylalanine).

[Variants]
  6622v1 (SNCA*)  SNCA mutation

[Metabolites]
  3,4-Dihydroxy-L-phenylalanine (C00355)

[Genes]
  SNCA; synuclein alpha (GeneID 6622)
  TH; tyrosine hydroxylase (GeneID 7054)

Name of this network: Mutation-caused aberrant SNCA to L-DOPA generation
KEGG network element N01037, Homo sapiens
Type: Variant

[Network maps]
  Dopamine and serotonin metabolism (nt06028)
  Parkinson disease (nt06463)

[Pathways]
  Parkinson disease (hsa05012)

[Diseases]
  Parkinson disease (H00057)

[References]
  Perez RG et al. A role for alpha-synuclein in the regulation of dopamine biosynthesis. J Neurosci 22:3090-9 (2002) doi:10.1523/JNEUROSCI.22-08-03090.2002
  Perez RG and Hastings TG. Could a loss of alpha-synuclein function put dopaminergic neurons at risk? J Neurochem 89:1318-24 (2004) doi:10.1111/j.1471-4159.2004.02423.x
  Jesko H et al. The interplay between parkin and alpha-synuclein; possible implications for the pathogenesis of Parkinson's disease. Acta Neurobiol Exp (Wars) 79:276-289 (2019)
